Reaction: 1,2-Diacyl-sn-glycerol(16:0/16:1(9Z)) + 1D-myo-inositol 1,4,5-trisphosphate = 1-Phosphatidyl-1D-myo-inositol 4,5-bisphosphate(16:0/16:1(9Z)) + H2O
Not balanced or not checked.
Compounds:
- 1,2-Diacyl-sn-glycerol(16:0/16:1(9Z)) (MNXM1091511; biggM:12dgr1601619Z)
- 1D-myo-inositol 1,4,5-trisphosphate (MNXM1103971; chebi:203600), C6H9O15P3, charge -6, SMILES O=P([O-])([O-])O[C@@H]1[C@H](O)[C@H](O)[C@@H](OP(=O)([O-])[O-])[C@H](OP(=O)([O-])[O-])[C@H]1O
- 1-Phosphatidyl-1D-myo-inositol 4,5-bisphosphate(16:0/16:1(9Z)) (MNXM1093647; biggM:pail45p1601619Z)
- H2O (WATER; mnx:WATER), H2O, charge 0, SMILES [H]O[H]

The same reaction in each source database:
- BiGG: H+ + 1D myo Inositol 1 4 5 trisphosphate C6H9O15P3 + 1,2-Diacyl-sn-glycerol(16:0/16:1(9Z)) = H2O H2O + 1-Phosphatidyl-1D-myo-inositol 4,5-bisphosphate(16:0/16:1(9Z))

Names: Phosphatidylinositol specific phospholipase C (16:0/16:1(9Z))

Source identifiers: BiGG PIPLC_PALM_HDE_c
MetaNetX MNXR160830
